Organism: Homo sapiens
Assembly: Heterodimer

Components:
- GMNN (Geminin, UniProt O75496), 1 copy
- HOXC9 (Homeobox protein Hox-C9, UniProt P31274), 1 copy

Reactome: R-HSA-68537
PDB structures: 2lp0
Evidence: physical interaction evidence used in manual assertion (ECO:0000353); intact:EBI-21926466
References: PMID 14973489

Complex: HOXC9-Geminin transcriptional repressor complex
Complex Portal accession: CPX-660
Also called: GEMI-HXC9 complex; Geminin-HXC9 complex; Gem-HXC9 complex; Geminin-HOX-C9 complex; GMNN-HOX-C9 complex

Plays a role in preventing the HOXC9 transcription factor from binding to DNA, thus inhibiting Hox-dependent transcriptional activation of downstream target genes.May also play a role in cell cycle progression, inhibiting the formation of the Cdt1-Geminin complex (CPX-659), thus inhibiting the function of Geminin in DNA replication licensing regulation.

Properties: The C-terminus of Geminin specifically binds to the Hox homeodomain. HOXC9 homedomain (HD) adopts the well-characterized homeodomain-fold comprising three helices arranged in a bundle. Helices II and III of HOXC9-HD form a helix-turn-helix motif, which is typical for DNA binding. The N-terminal arm preceding helix I of HOXC9-HD and GMNN-homeodomain binding region (HBR) are highly flexible in free form but become more rigid in the complex. GMNN-HBR in the complex is well ordered on its C terminus and inserts itself into the cavity formed by helix III and N-terminal arm of HOXC9-HD. The contact between HOXC9-HD and GMNN-HBR is mainly through a combination of electrostatic and hydrophobic interactions. The C-terminal Ser-184 residue of Geminin can be phosphorylated by Casein kinase II (CK2), resulting in its higher binding affinity and inhibitory effect toward HOXC9.

Gene Ontology: transcriptional repressor complex (GO:0017053); transcriptional repressor activity, RNA polymerase II transcription regulatory region sequence-specific binding (GO:0001227); negative regulation of cell cycle (GO:0045786)